MNXR173895: alpha-maltose 1-phosphate:(1->4)-alpha-D-glucan 4-alpha-D-maltosyltransferase

Reaction: alpha-maltose 1-phosphate = 2 Amylose + phosphate
Mass and charge balanced.
Compounds:
- alpha-maltose 1-phosphate (MNXM5617; chebi:63576), C12H21O14P, charge -2, SMILES O=P([O-])([O-])O[C@H]1O[C@H](CO)[C@@H](O[C@H]2O[C@H](CO)[C@@H](O)[C@H](O)[C@H]2O)[C@H](O)[C@H]1O
- Amylose (MNXM727744; seedM:cpd11735), C6H10O5*2, charge 0, SMILES [*]O[C@H]1O[C@H](CO)[C@@H]([*])[C@H](O)[C@H]1O
- phosphate (MNXM9; chebi:43474), HO4P, charge -2, SMILES [H]OP(=O)([O-])[O-]
EC numbers: 2.4.99.16 (starch synthase (maltosyl-transferring))

The same reaction in each source database:
- ModelSEED rxn16840 (alpha-maltose 1-phosphate:(1->4)-alpha-D-glucan 4-alpha-D-maltosyltransferase; R09994): alpha-Maltose 1-phosphate = Phosphate + 2 Amylose
